MNXR148462: beta-Alanyl-L-arginine hydrolase

Reaction: beta-alanine (MNXM144) + L-arginine (MNXM739527) = beta-alanyl-L-arginine (MNXM7111) + H2O (WATER)
Mass and charge balanced.
EC numbers: 3.4.13.4 (Xaa-Arg dipeptidase)

The same reaction in each source database:
- Rhea 59616: beta-alanyl-L-arginine + H2O = beta-alanine + L-arginine
- ModelSEED rxn02766 (beta-Alanyl-L-arginine hydrolase; R03935): H2O + beta-Alanyl-L-arginine = L-Arginine + beta-Alanine
- ModelSEED rxn15436 (beta-Alanyl-L-arginine hydrolase; R03935): H2O + beta-Alanyl-L-arginine = L-Arginine + beta-Alanine
